LITAF: pathway-derived functional interactions
Reactome functional interaction network. Organism: Homo sapiens.

LITAF is acted on by [expression control] BATF, BCL11A, EP300, IRF4, MEF2A, NANOG, PAX5, POU2F2, SP1, TCF12, TP53, USF1.